Pathway figure: Ubiquitin Ligases RGLG1 and RGLG5 Regulate Abscisic Acid Signaling by Controlling the Turnover of Phosphatase PP2CA
Paper: Ubiquitin Ligases RGLG1 and RGLG5 Regulate Abscisic Acid Signaling by Controlling the Turnover of Phosphatase PP2CA. Qian Wu, et al. Plant Cell. 2016 Sep;28(9):2178-2196. PMC5059804, F9
Possible Homo sapiens genes, matched automatically to the figure's text: ABI1

Caption: Proposed Model for the Enhanced Degradation of PP2CA via the 26S Proteasome Mediated by and RGLG1/5.Under nonstress conditions (top, low levels), RGLG1 and RGLG5 show less interaction with PP2CA (dashed arrow) or there is less PP2CA available for interaction because PP2CA transcripts are upregulated by . PP2CA interacts with SnRK2s, which prevents their activation and leads to the inhibition of downstream responses. PP2Cs themselves also inhibit downstream targets such as TFs and SLAC1. PP2CA levels under nonstress conditions are regulated by RGLG1/5 or additional unidentified E3s. When plants are challenged (bottom, high levels), promotes the interaction of PYR/PYLs with PP2CA, inhibiting its phosphatase activity. facilitates RGLG1/5 interaction with PP2CA, which leads to enhanced ubiquitination and degradation via the 26S proteasome pathway, resulting in full activation of signaling. As a negative feedback mechanism, also increases PP2CA and clade A PP2C transcripts. See main text for additional details.
